meprednisone
Homo sapiens, Comparative Toxicogenomics Database, MeSH C008352

Meprednisone binds to protein:
- ALB (PMID 26892221)

Interactions in context:
- meprednisone inhibits the reaction [Metribolone results in increased activity of AR protein] (PMID 18324785)
